BDNF pathway
Mus musculus pathway, WikiPathways WP2152
Classified as: brain-derived neurotrophic factor signaling pathway

Brain-derived neurotrophic factor (BDNF) is a growth factor found in the central and peripheral nervous systems. BDNF binds to two well-characterized receptors, TrkB and p75 (aka, low-affinity nerve growth factor receptor) to influence neuronal cell survival and differentiation. In the hippocampus, BDNF activity is also implicated in learning and memory.

Steps of the pathway (the order is not curated; it follows the arrows of the diagram):
1. (Frs2, SH2B) leads to Mapk (Mapk4) [nucleus]
2. PAI-1 (Serpine1) inhibits tPA (Plat)
3. Pro-Bdnf is converted to Bdnf
4. Pro-Bdnf leads to p75 (Ngfr) [cytoplasm]
5. Bdnf leads to TrkB (Ntrk2)
6. TrkB (Ntrk2) leads to Shc1 [nucleus]
7. TrkB (Ntrk2) leads to Frs2 [nucleus]
8. TrkB (Ntrk2) leads to SH2B [nucleus]
9. TrkB (Ntrk2) leads to PLC-gamma [nucleus]
10. PLC-gamma [nucleus] leads to NF-kappa-B [nucleus]
11. PLC-gamma [nucleus] leads to Mapk (Mapk4) [nucleus]
12. NF-kappa-B [nucleus] <-> Mapk (Mapk4) [nucleus]
13. p75 (Ngfr) [cytoplasm] leads to (Rac1, Cdc42)
14. (Rac1, Cdc42) inhibits (Mapk (Mapk4), NF-kappa-B) (this step inhibits Bcl2 - Cell survival [nucleus])
15. (Rac1, Cdc42) leads to p53 (Trp53) [nucleus]
16. (Mapk (Mapk4), NF-kappa-B) leads to Creb (Creb1) [nucleus]
17. (Mapk (Mapk4), NF-kappa-B) leads to Response Element [nucleus]
18. Creb (Creb1) [nucleus] leads to Response Element [nucleus]
19. Response Element [nucleus] leads to Bcl2 - Cell survival [nucleus]
20. p53 (Trp53) [nucleus] leads to Bax [nucleus]
21. p53 (Trp53) [nucleus] leads to (Rac1, Cdc42)
22. Bax [nucleus] leads to [Apoptosis] [nucleus]
23. Plasminogen (Plg) is converted to Plasmin (Plg)

Gene products (15): Plat, Bdnf, Ntrk2, Bcl2, Frs2, Trp53, Plg, Mapk4, Creb1, Rac1, Bax, Shc1, Cdc42, Ngfr, Serpine1

Linked pathways: Apoptosis
Diagram labels: Nucleus; Cytoplasm
Literature for components:
- tPA (Plat): PMID 22293605, 21497180
- Pro-Bdnf: PMID 21497180
- PLC-gamma: PMID 15494731, 20803545
- TrkB (Ntrk2): PMID 15494731, 21497180
- Bcl2 - Cell survival: PMID 11077443
- Frs2: PMID 20803545
- p53 (Trp53): PMID 10828879, 11077443
- Plasminogen (Plg): PMID 22293605, 21497180
- Mapk (Mapk4): PMID 15494731, 20803545, 19577550, 10828879
- Creb (Creb1): PMID 21497180
- NF-kappa-B: PMID 19577550
- Rac1: PMID 10828879
- Bax: PMID 18073771, 11077443
- SH2B: PMID 20417156
- Shc1: PMID 15494731
- Cdc42: PMID 10828879, 11077443
- p75 (Ngfr): PMID 21497180
- PAI-1 (Serpine1): PMID 21497180
- Bdnf: PMID 21497180
- Plasmin (Plg): PMID 22293605, 21497180
References:
- Cho E et al. (2012) Neuroprotection by urokinase plasminogen activator in the hippocampus. Neurobiol Dis. PMID 22293605
- Neeley EW et al. (2011) Prenatal stress differentially alters brain-derived neurotrophic factor expression and signaling across rat strains. Neuroscience. PMID 21497180
- Yeo GS et al. (2004) A de novo mutation affecting human TrkB associated with severe obesity and developmental delay. Nat Neurosci. PMID 15494731
- Li Y et al. (2010) FGF2 promotes Msx2 stimulated PC-1 expression via Frs2/MAPK signaling. J Cell Biochem. PMID 20803545
- Thomas A et al. (2000) p53 mediates bcl-2 phosphorylation and apoptosis via activation of the Cdc42/JNK1 pathway. Oncogene. PMID 11077443
- Lassus P et al. (2000) Extinction of rac1 and Cdc42Hs signalling defines a novel p53-dependent apoptotic pathway. Oncogene. PMID 10828879
- Thompson WL et al. (2009) Inflammatory cytokines stimulate the chemokines CCL2/MCP-1 and CCL7/MCP-3 through NFkB and MAPK dependent pathways in rat astrocytes [corrected]. Brain Res. PMID 19577550
- Taylor RC et al. (2008) Apoptosis: controlled demolition at the cellular level. Nat Rev Mol Cell Biol. PMID 18073771
- Song W et al. (2010) SH2B regulation of growth, metabolism, and longevity in both insects and mammals. Cell Metab. PMID 20417156